Organism: Mus musculus
Source: MouseCyc (gene list; steps from MetaCyc)

Steps:
1. 2 acetyl-CoA <=> acetoacetyl-CoA + coenzyme A (EC 2.3.1.16, 2.3.1.9)
2. acetoacetyl-CoA + H2O + acetyl-CoA => H+ + coenzyme A + (S)-3-hydroxy-3-methylglutaryl-CoA (EC 2.3.3.10)
3. 2 H+ + 2 NADPH + (S)-3-hydroxy-3-methylglutaryl-CoA <=> 2 NADP+ + coenzyme A + (R)-mevalonate (EC 1.1.1.34)
4. (R)-mevalonate + ATP <=> H+ + (R)-5-phosphomevalonate + ADP (EC 2.7.1.36)
5. (R)-5-phosphomevalonate + ATP <=> (R)-mevalonate diphosphate + ADP (EC 2.7.4.2)
6. (R)-mevalonate diphosphate + ATP => phosphate + CO2 + 3-methylbut-3-en-1-yl diphosphate + ADP (EC 4.1.1.33)
7. 3-methylbut-3-en-1-yl diphosphate <=> prenyl diphosphate (EC 5.3.3.2)

Genes (11): Acat1, Acat2, Hmgcs2, Hmgcr, Hmgcs1, Mvk, Pmvk, Mvd, Idi1, Idi2, Nudt12

This is the pathway mevalonate pathway I

Identifier: PWY-922
Synonyms: isoprenoid pathway; MVA pathway; isopentenyl diphosphate biosynthesis; dimethylallyl diphosphate biosynthesis
Pathway class: Mevalonate Pathways
Part of: superpathway of ergosterol biosynthesis I; superpathway of geranylgeranyldiphosphate biosynthesis I (via mevalonate); superpathway of cholesterol biosynthesis
Linked pathways: 3-methylbut-3-en-1-yl diphosphate -> geranyl diphosphate biosynthesis; acetyl-CoA -> pyruvate decarboxylation to acetyl CoA I; prenyl diphosphate -> trans, trans-farnesyl diphosphate biosynthesis; (2E,6E)-farnesyl diphosphate -> superpathway of ergosterol biosynthesis I
Expected taxonomic range: Sulfolobales; Archaea; Metazoa; Fungi; Bacteria; Viridiplantae
Key reactions: mevalonate diphosphate decarboxylase; 3-hydroxy-3methylglutary-CoA reductase
References: PMID 9885152, 12353619, 16270656

Summary (from the reference record of this pathway):
General Background

The biosynthesis of isopentenyl diphosphate (IPP) can occur via two distinct routes: the mevalonate pathway I (MVA pathway, this pathway) and the methylerythritol phosphate pathway I (MEP pathway). In the former, IPP is synthesized from the condensation of three acetyl-CoA molecules; in contrast, in the MEP pathway IPP is synthesized via the condensation of pyruvate and D-glyceraldehyde 3-phosphate.

For many years, the MVA pathway was considered to be the sole source of IPP in all living organisms, however, several inconsistencies led to the discovery of the MEP pathway in bacteria and plants. The MEP pathway is present in most eubacteria, in unicellular green algae, in the chloroplasts of phototrophic organisms and in some unicellular eukaryotes related to photosynthetic phyla, such as the Plasmodium parasites.

The mevalonate pathway is found in animals, fungi, the cytoplasm of phototrophic organisms, archaea, and some eubacteria.

About This Pathway

In eukaryotic cells, the mevalonate pathway leads to plant sterol biosynthesis, ergosterol biosynthesis I and dolichol biosynthesis via the formation of farnesyl diphosphate (FPP). IPP from this pathway is also used to synthesize cytosolic geranylgeranyl diphosphate (GGPP) which is used (along with FPP) for the prenylation of proteins. In plants, the mevalonate pathway is also a source of isoprene units for the biosynthesis of a variety of terpenoids (cytokinins, brassinosteroids, sesquiterpenes, polyprenoids).

All the enzymes of this pathway have been isolated from bacteria. Additionally, a number of plant homologues have been demonstrated to be fully functional, largely through functional complementation of bacterial and yeast mutant strains.
